Sac1, CG9128 gene product from transcript CG9128-RB (Drosophila melanogaster)

Lipid-related gene in the LIPID MAPS Proteome Database (LMP009095). Gene ID 38137. UniProt Q9W0I6.

Synonyms: CG9128; Dmel\CG9128; dsac1; l(3)2107; sac1
Map Location: 61F4-61F4
GO function: phosphoric ester hydrolase activity (IEA)
Domains: SAC domain